Organism: Homo sapiens
Source: CORUM
Cell line: MCF-7 cells
Purification: coimmunoprecipitation
Reference: PMID 22371483

Subunits (3):
- MYC (MYC proto-oncogene, bHLH transcription factor): Myc proto-oncogene protein
- KDM5B (lysine demethylase 5B): Lysine-specific demethylase 5B
- TFAP2C (transcription factor AP-2 gamma): Transcription factor AP-2 gamma

Complex: TFAP2C-Myc-KDM5B complex
Functions: regulation of cell cycle process
